CLCN3 (Homo sapiens): relations recorded in Comparative Toxicogenomics Database
This database curates links between chemicals and genes. Its gene-to-gene pairs are inferred by rule, often only because both genes are linked to the same chemical, so the cited papers may not show a direct effect.

CLCN3 has its expression controlled by NOG [PMID 27188386].
CLCN3 is affected by (R,R,R)-alpha-tocopherol [PMID 27886375]; 2,3,7,8-tetrachlorodibenzodioxine [PMID 15034205, 19684285]; 5-Nitro-2-(3-phenylpropylamino)benzoic acid [PMID 21538933]; FR900359 [PMID 37730182]; Lactic Acid [PMID 30851411]; N(alpha)-methyl-L-tryptophan [PMID 31054353]; Nicotine [PMID 16949557]; Selenium [PMID 19244175]; Vitamin E [PMID 19244175]; Zinc deficiency [PMID 18356318]; acrolein [PMID 32699268]; aflatoxin B1 [PMID 27153756]; alpha-pinene [PMID 32699268]; bisphenol A [PMID 29097150, 29275510, 30903817, 31601247, 32145629]; cycloheximide [PMID 19684285]; cyclosporin A [PMID 20106945, 25562108, 27989131]; dorsomorphin [PMID 27188386]; hydrogen peroxide [PMID 18951874]; isotretinoin [PMID 20436886]; ivermectin [PMID 32959892]; leflunomide [PMID 28988120]; ozone [PMID 27886375, 32699268]; paracetamol [PMID 21420995]; piroxicam [PMID 21858171]; polychlorobiphenyl [PMID 21334430].
CLCN3 is affected by quercetin [PMID 21632981]; sarin [PMID 19522546]; sodium arsenite [PMID 28595984, 34032870]; sunitinib [PMID 31533062]; temozolomide [PMID 31758290]; testosterone enanthate [PMID 17440010]; trichostatin A [PMID 26272509, 27188386]; urethane [PMID 28818685]; valproic acid [PMID 25979313, 29154799]; volatile organic compound [PMID 32699268]; vorinostat [PMID 27188386].